MNXR167084: reaction in the MetaNetX namespace

Reaction: 3-oxohexadecasphinganine (MNXM101818) + CO2 (MNXM13) + CoA (MNXM727276) = tetradecanoyl-CoA (MNXM1104283) + H(+) (MNXM1) + L-serine (MNXM737787)
Mass and charge balanced.
Compounds:
- 3-oxohexadecasphinganine (MNXM101818; chebi:71007), C16H34NO2, charge 1, SMILES CCCCCCCCCCCCCC(=O)[C@@H]([NH3+])CO
- CO2 (MNXM13; chebi:16526), CO2, charge 0, SMILES O=C=O
- CoA (MNXM727276; chebi:57287), C21H32N7O16P3S, charge -4, SMILES CC(C)(COP(=O)([O-])OP(=O)([O-])OC[C@H]1O[C@@H](N2C=NC3=C2N=CN=C3N)[C@H](O)[C@@H]1OP(=O)([O-])[O-])[C@@H](O)C(=O)NCCC(=O)NCCS
- tetradecanoyl-CoA (MNXM1104283; chebi:57385), C35H58N7O17P3S, charge -4, SMILES CCCCCCCCCCCCCC(=O)SCCNC(=O)CCNC(=O)[C@H](O)C(C)(C)COP(=O)([O-])OP(=O)([O-])OC[C@H]1O[C@@H](N2C=NC3=C2N=CN=C3N)[C@H](O)[C@@H]1OP(=O)([O-])[O-]
- H(+) (MNXM1; mnx:PROTON), H, charge 1, SMILES [H+]
- L-serine (MNXM737787; chebi:33384), C3H7NO3, charge 0, SMILES [NH3+][C@@H](CO)C(=O)[O-]

The same reaction in each source database:
- Rhea 35675: tetradecanoyl-CoA + L-serine + H(+) = 3-oxohexadecasphinganine + CO2 + CoA
